Drug: Pentobarbital sodium (JAN/USP)
KEGG drug D00500
Also called: Nembutal sodium (TN)

## Properties
Formula: C11H17N2O3. Na
Exact mass: 248.1137
Mol weight: 248.25

## Efficacy
Sedative-hypnotic

## Pathways of the targets
Neuroactive ligand-receptor interaction (hsa04080)
GABAergic synapse (hsa04727)

## Class
Neuropsychiatric agent
DG01837  Barbiturate sedative-hypnotics
DG01567  GABA-A receptor agonist

## Classification
Anatomical Therapeutic Chemical (ATC) classification > N NERVOUS SYSTEM > N05 PSYCHOLEPTICS > N05C HYPNOTICS AND SEDATIVES > N05CA Barbiturates, plain > N05CA01 Pentobarbital
Drug groups > Neuropsychiatric agent > DG01837  Barbiturate sedative-hypnotics > DG00915  Pentobarbital
Drug groups > Neuropsychiatric agent > DG01567  GABA-A receptor agonist > DG00915  Pentobarbital
Target-based classification of drugs > Ion channels > Ligand-gated ion channels > GABA (ionotropic) > GABR

## Comment
Barbiturates
Same as: C07423
ATC code: N05CA01
Chemical structure group: DG00915
Product (DG00915): D00500<US> D02253<JP>

## Cross-references
CAS: 57-33-0
PubChem: 7847566
ChEBI: 189244 7984
LigandBox: D00500
J-GLOBAL: J378.224G
